The classical STAT6 signaling pathway (adapted from a paper by Hebenstreit et al.)
Malarial anemia and STAT6. Kathryn J.H. Robson, et al. Haematologica. 2009 Feb;94(2):157-159. PMC2635405, F1

Text mining of the figure suggests these Homo sapiens genes: STAT6, TYK2, IL13RA1, JAK2, IL4, IL13, JAK3, JAK1
